meso-butanediol biosynthesis II

Organisms with evidence: Saccharomyces cerevisiae
Source: MetaCyc

Reaction steps:
1. (R,S)-2,3-butanediol + NAD+ <=> (S)-acetoin + NADH + H+ (EC 1.1.1.-; RXN-11034)
   enzyme: (R,S)-2,3-butanediol dehydrogenase [Saccharomyces cerevisiae], encoded by BDH1 (YAL060W)

Genes (1): BDH1

Identifier: PWY-6392
Synonyms: (R; S)-butylene glycol fermentation; (R; S)-butanediol fermentation; (R; S)-butanediol biosynthesis
Pathway class: Butanediol Biosynthesis
Expected taxonomic range: Fungi; Bacteria
